MNXR193647: reaction in the MetaNetX namespace

Reaction: 3 malonyl-CoA (MNXM1106093) + 4,5-dichloro-1H-pyrrole-2-carbonyl-[peptidyl-carrier protein] (MNXM1134619) + 5 H(+) (MNXM1) + 2 NADPH (MNXM738702) = a 7-(4,5-dichloro-1H-pyrrol-2-yl)-3,5-dihydroxy-7-oxoheptanoyl-[PltL prolyl-carrier protein] (MNXM1134709) + 3 CO2 (MNXM13) + 2 NADP(+) (MNXM5) + 3 CoA (MNXM727276)
Mass and charge balanced.
EC numbers: 2.3.1

The same reaction in each source database:
- MetaCyc RXN-22087: 4,5-dichloro-1H-pyrrole-2-carbonyl-[peptidyl-carrier protein] + 3 malonyl-CoA + 2 NADPH + 5 H+ => a 7-(4,5-dichloro-1H-pyrrol-2-yl)-3,5-dihydroxy-7-oxoheptanoyl-[PltL prolyl-carrier protein] + 3 coenzyme A + 3 CO2 + 2 NADP+
